MNXR197002: reaction in the MetaNetX namespace

Reaction: 2,4,6-trioxohexanoate + H(+) = benzene-1,2,4-triol + O2
Mass and charge balanced.
Compounds:
- 2,4,6-trioxohexanoate (MNXM1368565; seedM:cpd34356), C6H5O5, charge -1, SMILES O=CCC(O)=CC(=O)C(=O)[O-]
- H(+) (MNXM1; mnx:PROTON), H, charge 1, SMILES [H+]
- benzene-1,2,4-triol (MNXM722; chebi:16971), C6H6O3, charge 0, SMILES OC1=CC=C(O)C(O)=C1
- O2 (MNXM735438; chebi:15379), O2, charge 0, SMILES O=O
EC numbers: 1.13.11.M3

The same reaction in each source database:
- ModelSEED rxn44443: O2 + Hydroxyquinol = H+ + 2,4,6-trioxohexanoate
